Automatic matches of the figure's words to Homo sapiens gene names (unchecked): AVPR2, SDHB

Caption: Biosynthetic pathway of podophyllotoxin along with newly proposed steps (A), the steps with dotted arrows indicate the gaps that needs to be worked out in this pathway. From Lau and Sattely (). Reprinted with permission from AAAS.
Paper: Molecular Approaches to Screen Bioactive Compounds from Endophytic Fungi. M. Vasundhara, et al. Front Microbiol. 2016;7:1774. PMC5108243, F3
Pathway figure: Biosynthetic pathway of podophyllotoxin along with newly proposed steps (A), the steps with dotted arrows indicate the gaps that needs to be worked out in this pathway
